MNXR103137: Polyphosphate phosphohydrolase

Reaction: guanosine 3'-diphosphate 5'-triphosphate + H2O = Guanosine 3,5-bis(diphosphate) + phosphate
Not balanced or not checked.

The same reaction in each source database:
- BiGG PPPPH (Polyphosphate phosphohydrolase): Guanosine 3'-diphosphate 5'-triphosphate + H2O H2O = H+ + Phosphate + Guanosine 3,5-bis(diphosphate)
